pcxb (ZFIN:ZDB-GENE-000831-1)
GO-CAM causal activity model. Organism: Danio rerio.

Annotated activities:
- pcxb acts causally upstream of or within response to cadmium ion [expression pattern: PMID 16799861]